Text mining of the figure suggests these Homo sapiens genes: MAG, LINGO1, RHOA, ROCK2

Caption: Pathway for signaling from p75–Nogo receptor complex to RhoA. Binding of myelin derived inhibitors (Nogo, MAG, and OMgp) on the NgR causes strengthening of p75 and Rho GDI-Rho GTP complex resulting in actin stabilization and inhibition of neurite outgrowth. B) Binding of anti-Nogo Ab or competitive antagonist for the Nogo-66 receptor such as NEP 1-40 have shown to decrease myelin induced growth cone collapse and promote neurite outgrowth.
Paper: Recent Advances in Nanotherapeutic Strategies for Spinal Cord Injury Repair. Young Hye Song, et al. Adv Drug Deliv Rev. ;148:38-59. PMC6959132, F4
Pathway figure: Pathway for signaling from p75–Nogo receptor complex to RhoA
